adaptor protein CIKS
KEGG ortholog K21124
Symbol: TRAF3IP2, ACT1

[Pathways]
- Cellular senescence (map04218)
- IL-17 signaling pathway (map04657)

[Diseases]
- Chronic mucocutaneous candidiasis (H01109)
- Psoriasis (H01656)

[Genes in model organisms]
- Homo sapiens (human): TRAF3IP2
- Mus musculus (house mouse): Traf3ip2
- Rattus norvegicus (rat): Traf3ip2
- Danio rerio (zebrafish): traf3ip2a

[References]
- Li X et al. Act1, an NF-kappa B-activating protein. Proc Natl Acad Sci U S A 97:10489-93 (2000) doi:10.1073/pnas.160265197
